Pathway figure: (Key Figure) The cellular virus invasion (SARS-CoV-2) with viral hijacking and amplification of the nuclear factor kappa B (NFKB) pathway for its replication with additional excessive release of pro-inflammatory cytokines (cytokine storm)
Paper: Autonomic balance determines the severity of COVID-19 courses. M. Leitzke, et al. Bioelectron Med. 2020;6:22. PMC7683278, F2

Caption: (Key Figure) The cellular virus invasion (SARS-CoV-2) with viral hijacking and amplification of the nuclear factor kappa B (NF-κB) pathway for its replication with additional excessive release of pro-inflammatory cytokines (cytokine storm). In the normal cell cycle, subunits (p65, p50 or p52, c-Rel, RelA or RelB) of the transcriptional factor of numerous pro-inflammatory cytokines (NF-κB) are bound by inhibitor proteins of NF-κB subunits (IκB) in the cytoplasm, which leads to regulation of NF-κB production. After cellular virus invasion (SARS-CoV-2) via the ACE 2 receptor, the virus amplifies the activity of the IκB kinase complex (IKK) catalyzing the proteolytic degradation of IκB by the proteasome. This in turn leaves free NF-κB subunits to translocate unrestricted to the nucleus, where they form NF-κB. NF-κB binds to nuclear DNA in order to enhance virus replication as well as the synthesis and release of pro-inflammatory cytokines (i.e. IL 6, IL 8, TNF α). Vagally secreted acetylcholine (ACh) binds to α7 nicotinic acetylcholine receptors (α7nAchRs) at the cellular surface, blocking the NF-κB action and controlling both, virus replication and release of pro-inflammatory cytokines. Afferent vagal nerve stimulation leads to rebalanced vagal representation in a hypersympathetic, imbalanced autonomic nervous system (ANS), which can be seen in several medical conditions, and during stress in general, but also along the course of critical illness such as severe forms of COVID-19 itself
